Pathway: S-adenosyl-L-methionine biosynthesis
Organism: Streptococcus suis (strain 98HAH33)

Class: Amino-acid biosynthesis

Sub-pathway: S-adenosyl-L-methionine from L-methionine
Step 1 of 1: S-adenosylmethionine synthase, gene metK (SSU98_1632), UniProt A4W351, EC 2.5.1.6
  L-methionine + ATP + H2O = S-adenosyl-L-methionine + phosphate + diphosphate [RHEA:21080]
  Cofactors: Mg(2+), K(+)
  Location: Cytoplasm
  Function: Catalyzes the formation of S-adenosylmethionine (AdoMet) from methionine and ATP. The overall synthetic reaction is composed of two sequential steps, AdoMet formation and the subsequent tripolyphosphate hydrolysis which occurs prior to release of AdoMet from the enzyme.
  Evidence for the pathway: by sequence model
